UDP-N-acetylglucosamine--dolichyl-phosphate N-acetylglucosaminephosphotransferase (ALG7, YBR243C, UniProt P07286); also called GlcNAc-1-P transferase, G1PT, GPT, N-acetylglucosamine-1-phosphate transferase, Tunicamycin resistance protein 1

Organism: Saccharomyces cerevisiae S288C
EC: 2.7.8.15
Location: Endoplasmic reticulum membrane; Multi-pass membrane protein
General function: Involved in phospho-N-acetylmuramoyl-pentapeptide-transferase activity
Specific function: Catalyzes the initial step in the synthesis of dolichol- P-P-oligosaccharides

Reactions
Dolichol phosphate + Uridine diphosphate-N-acetylglucosamine => Uridine 5'-monophosphate + N-acetyl-α-D-glucosaminyl-diphosphodolichol

Pathways
N-Glycan biosynthesis (PW002501); N-Glycan biosynthesis (ec00510)

Metabolites
Uridine 5'-monophosphate; Uridine diphosphate-N-acetylglucosamine; Dolichol phosphate; Dolichol-20; N-acetyl-D-glucosaminyldiphosphodolichol; dolichyl phosphate; N-acetyl-α-D-glucosaminyl-diphosphodolichol

Gene Ontology
Component: cell part; membrane part; intrinsic to membrane; integral to membrane
Function: catalytic activity; transferase activity; transferase activity, transferring phosphorus-containing groups; phosphotransferase activity, for other substituted phosphate groups; phospho-N-acetylmuramoyl-pentapeptide-transferase activity

References
PMID 3033607, PMID 7813418